Pathway figure: DNA Damage Response: Making it safe to play with knives
Paper: The DNA Damage Response: Making it safe to play with knives. Alberto Ciccia, et al. Mol Cell. ;40(2):179-204. PMC2988877, F2
Possible Homo sapiens genes, matched automatically to the figure's text: ATM, BLM, ATR

Caption: (A) Rapid association of Ku to DSBs promotes NHEJ by recruiting DNA-PKcs. Sequential phosphorylation events on multiple DNA-PKcs amino acid clusters favors the initial processing of DNA ends by ARTEMIS, followed by DNA-PKcs-dependent protection of DNA ends required for DNA ligation. (B) Alternatively to NHEJ, MRN, which is initially recruited to DSBs by PARP in competition with Ku, mediates the initial stages of DSB resection together with CtIP and BRCA1 to promote homologous recombination in S and G2. 53BP1 has an inhibitory role on DSB resection and is negatively regulated by BRCA1 by unknown mechanisms. The MRN/CtIP/BRCA1 complex can also promote DSB resection following deprotection of DNA ends when NHEJ fails. Extensive DSB resection and formation of RPA-coated 3′-ssDNA ends is induced by EXO1 and BLM. ATM plays a central role in the regulation of DSB resection as described in the main text. Displacement of RPA from the 3′-ssDNA ends and assembly of RAD51 filaments mediated by BRCA2 leads to strand invasion into homologous DNA sequences. Recruitment of RAD51 to ssDNA ends is regulated by the ATR pathway, which is activated following DSB resection. D-loop structures formed after strand invasion can be cleaved by MUS81/EME1 or displaced by RTEL1 during SDSA to generate crossover or non-crossover events, respectively. Non-crossovers are generated also by dissolution of Holliday junctions (HJs) by the BLM/TOPOIII complex, whereas HJ resolution by the nucleases GEN1 and SLX1/SLX4, which associates with MUS81/EME1, can generate both crossover and non-crossover events. (C) Limited DSB resection carried out by CtIP and MRN in G1 results in alternative NHEJ. (D) Following DSB resection, 3′-ssDNA ends with homologous sequences can be directly annealed by RAD52. Post-translational modifications are indicated as in .
